# 4-Trimethylammoniobutanoyl-CoA
KEGG compound C20749
Also called: gamma-Butyrobetainyl-CoA

Properties:
Formula: C28H50N8O17P3S
Exact mass: 895.2227
Mol weight: 895.73

Reactions:
4-Trimethylammoniobutanoyl-CoA + L-Carnitine <=> 4-Trimethylammoniobutanoate + L-Carnitinyl-CoA (R10644, EC 2.8.3.21)
4-Trimethylammoniobutanoyl-CoA + Electron-transferring flavoprotein <=> (E)-4-(Trimethylammonio)but-2-enoyl-CoA + Reduced electron-transferring flavoprotein (R11600, EC 1.3.8.13)

Cross-references:
PubChem: 254741217
